L-tryptophan biosynthesis in Yersinia pestis (strain Pestoides F)

Class: Amino-acid biosynthesis

Sub-pathway: L-tryptophan from chorismate
Step 2 of 5: Anthranilate phosphoribosyltransferase, gene trpD (YPDSF_0927), UniProt A4TJ65, EC 2.4.2.18
  N-(5-phospho-beta-D-ribosyl)anthranilate + diphosphate = 5-phospho-alpha-D-ribose 1-diphosphate + anthranilate [RHEA:11768]
  Cofactors: Mg(2+)
  Evidence for the pathway: by sequence model
Step 5 of 5: Tryptophan synthase alpha chain, gene trpA (YPDSF_0930), UniProt A4TJ68, EC 4.2.1.20
  (1S,2R)-1-C-(indol-3-yl)glycerol 3-phosphate + L-serine = D-glyceraldehyde 3-phosphate + L-tryptophan + H2O [RHEA:10532]
  Evidence for the pathway: by sequence model
Step 5 of 5: Tryptophan synthase beta chain, gene trpB (YPDSF_0929), UniProt A4TJ67, EC 4.2.1.20
  (1S,2R)-1-C-(indol-3-yl)glycerol 3-phosphate + L-serine = D-glyceraldehyde 3-phosphate + L-tryptophan + H2O [RHEA:10532]
  Cofactors: pyridoxal 5'-phosphate
  Evidence for the pathway: by sequence model
